Pathway figure: Entry mechanisms of Old World (OW) and New World (NW) arenaviruses
Paper: Distinct Molecular Mechanisms of Host Immune Response Modulation by Arenavirus NP and Z Proteins. Robert J. Stott, et al. Viruses. 2020 Jul;12(7):784. PMC7412275, Figure 2
Text mining of the figure suggests these Homo sapiens genes: NRP2, EEA1, LAMP1, CD63

Caption: Entry mechanisms of Old World (OW) and New World (NW) arenaviruses. OW arenaviruses bind to α-dystroglycan (α-DG) with the exception of Lujo virus (LUJV) which binds NRP-2. OW arenaviruses enter via a clathrin-independent mechanism involving multivesicular body formation and sorting through the endosomal sorting complex required for transport (ESCRT) pathway. Highly pathogenic NW arenaviruses use human transferrin receptor 1 (hTrf1), or species-specific orthologs, and enter via clathrin-mediated mechanisms. NW virus particles are delivered to EEA1-positive endosomes and then to late endosomal compartments in a Rab5 and Rab7-dependent manner. Upon exposure to low pH in the late endosome, conformational changes in the arenavirus glycoprotein lead to fusion and release of the viral genome into the cytoplasm. Lassa virus (LASV) particles require a receptor switch to lysosome associated membrane protein 1 (LAMP1) in the late endosome. Similarly, LUJV switches to CD63 to mediate fusion.
